Organism: Mycobacterium bovis (strain BCG / Pasteur 1173P2)

Member: Beta-hexosaminidase LpqI, gene lpqI (BCG_0275), UniProt A0A0H3M1P5, EC 3.2.1.52
  Hydrolysis of terminal non-reducing N-acetyl-D-hexosamine residues in N-acetyl-beta-D-hexosaminides.
  Location: Cell inner membrane; Lipid-anchor; Periplasmic side
  Function: Plays a role in peptidoglycan recycling by cleaving the terminal beta-1,4-linked N-acetylglucosamine (GlcNAc) from peptidoglycan fragments. Acts as a regulator for GlcNAc-MurNAc levels by cleaving disaccharides and allowing the breakdown of MurNAc.
  Evidence for the pathway: experimental (PMID:31201321)

Pathway: peptidoglycan recycling (cell wall biogenesis) in Mycobacterium bovis (strain BCG / Pasteur 1173P2).
